RHEA:85219: an N(4)-{beta-D-Gal-(1->4)-beta-D-GlcNAc-(1->2)-alpha-D-Man-(1->3)-[beta-D-GlcNAc-(1->4)]-[beta-D-GlcNAc-(1->2)-alpha-D-Man-(1->6)]-beta-D-Man-(1->4)-beta-D-GlcNAc-(1->4)-beta-D-GlcNAc}-L-asparaginyl-[protein] + CMP-N-acetyl-beta-neuraminate = an N(4)-{alpha-Neu5Ac-(2->3)-beta-D-Gal-(1->4)-beta-D-GlcNAc-(1->2)-alpha-D-Man-(1->3)-[beta-D-GlcNAc-(1->4)]-[beta-D-GlcNAc-(1->2)-alpha-D-Man-(1->6)]-beta-D-Man-(1->4)-beta-D-GlcNAc-(1->4)-beta-D-GlcNAc}-L-asparaginyl-[protein] + CMP + H(+)

Left side:
- an N(4)-{beta-D-Gal-(1->4)-beta-D-GlcNAc-(1->2)-alpha-D-Man-(1->3)-[beta-D-GlcNAc-(1->4)]-[beta-D-GlcNAc-(1->2)-alpha-D-Man-(1->6)]-beta-D-Man-(1->4)-beta-D-GlcNAc-(1->4)-beta-D-GlcNAc}-L-asparaginyl-[protein]: GENERIC:20503; reactive part an N(4)-{beta-D-Gal-(1->4)-beta-D-GlcNAc-(1->2)-alpha-D-Man-(1->3)-[beta-D-GlcNAc-(1->4)]-[beta-D-GlcNAc-(1->2)-alpha-D-Man-(1->6)]-beta-D-Man-(1->4)-beta-D-GlcNAc-(1->4)-beta-D-GlcNAc}-L-Asn residue (CHEBI:234193)
- CMP-N-acetyl-beta-neuraminate [CMP-N-acetyl-β-neuraminate(2−)]: CHEBI:57812; formula C20H29N4O16P, charge -2; SMILES CC(=O)N[C@H]1[C@H]([C@H](O)[C@H](O)CO)O[C@](OP(=O)([O-])OC[C@H]2O[C@@H](n3ccc(N)nc3=O)[C@H](O)[C@@H]2O)(C(=O)[O-])C[C@@H]1O
Right side:
- an N(4)-{alpha-Neu5Ac-(2->3)-beta-D-Gal-(1->4)-beta-D-GlcNAc-(1->2)-alpha-D-Man-(1->3)-[beta-D-GlcNAc-(1->4)]-[beta-D-GlcNAc-(1->2)-alpha-D-Man-(1->6)]-beta-D-Man-(1->4)-beta-D-GlcNAc-(1->4)-beta-D-GlcNAc}-L-asparaginyl-[protein]: GENERIC:20528; reactive part an N(4)-{alpha-Neu5Ac-(2->3)-beta-D-Gal-(1->4)-beta-D-GlcNAc-(1->2)-alpha-D-Man-(1->3)-[beta-D-GlcNAc-(1->4)]-[beta-D-GlcNAc-(1->2)-alpha-D-Man-(1->6)]-beta-D-Man-(1->4)-beta-D-GlcNAc-(1->4)-beta-D-GlcNAc}-L-Asn residue (CHEBI:234251)
- CMP [cytidine 5'-monophosphate(2−)]: CHEBI:60377; formula C9H12N3O8P, charge -2; SMILES Nc1ccn([C@@H]2O[C@H](COP(=O)([O-])[O-])[C@@H](O)[C@H]2O)c(=O)n1
- H(+) [hydron]: CHEBI:15378; formula H, charge 1; SMILES [H+]
Reaction SMILES (left to right): *N[C@@H](CC(=O)N[C@@H]1O[C@H](CO)[C@@H](O[C@@H]2O[C@H](CO)[C@@H](O[C@@H]3O[C@H](CO[C@H]4O[C@H](CO)[C@@H](O)[C@H](O)[C@@H]4O[C@@H]4O[C@H](CO)[C@@H](O)[C@H](O)[C@H]4NC(C)=O)[C@@H](O[C@@H]4O[C@H](CO)[C@@H](O)[C@H](O)[C@H]4NC(C)=O)[C@H](O[C@H]4O[C@H](CO)[C@@H](O)[C@H](O)[C@@H]4O[C@@H]4O[C@H](CO)[C@@H](O[C@@H]5O[C@H](CO)[C@H](O)[C@H](O)[C@H]5O)[C@H](O)[C@H]4NC(C)=O)[C@@H]3O)[C@H](O)[C@H]2NC(C)=O)[C@H](O)[C@H]1NC(C)=O)C(*)=O.[H][C@@]1([C@H](O)[C@H](O)CO)O[C@](OP(=O)([O-])OC[C@H]2O[C@@H](N3C=CC(N)=NC3=O)[C@H](O)[C@@H]2O)(C(=O)[O-])C[C@H](O)[C@H]1NC(C)=O>>*N[C@@H](CC(=O)N[C@@H]1O[C@H](CO)[C@@H](O[C@@H]2O[C@H](CO)[C@@H](O[C@@H]3O[C@H](CO[C@H]4O[C@H](CO)[C@@H](O)[C@H](O)[C@@H]4O[C@@H]4O[C@H](CO)[C@@H](O)[C@H](O)[C@H]4NC(C)=O)[C@@H](O[C@@H]4O[C@H](CO)[C@@H](O)[C@H](O)[C@H]4NC(C)=O)[C@H](O[C@H]4O[C@H](CO)[C@@H](O)[C@H](O)[C@@H]4O[C@@H]4O[C@H](CO)[C@@H](O[C@@H]5O[C@H](CO)[C@H](O)[C@H](O[C@]6(C(=O)[O-])C[C@H](O)[C@@H](NC(C)=O)[C@]([H])([C@H](O)[C@H](O)CO)O6)[C@H]5O)[C@H](O)[C@H]4NC(C)=O)[C@@H]3O)[C@H](O)[C@H]2NC(C)=O)[C@H](O)[C@H]1NC(C)=O)C(*)=O.NC1=NC(=O)N([C@@H]2O[C@H](COP(=O)([O-])[O-])[C@@H](O)[C@H]2O)C=C1.[H+]
Status: approved, chemically balanced.

Enzymes curated in Swiss-Prot (1 proteins, 1 organisms):
- Pasteurella multocida: Pm0188, Alpha-2,3-sialyltransferase/sialidase (Q15KI8; experimental; PMID:35872821)

Literature: PMID:35872821
